Actn1: innate immunity interactions
Curated in InnateDB. Organism: Mus musculus.

LRRC7 physically interacts with Actn1 (physical interaction). two hybrid, PMID 17581699